Thiabendazole
Taenia solium, Comparative Toxicogenomics Database, MeSH D013827

Thiabendazole results in decreased activity of protein:
- SOD1 (PMID 12117500)
